Tazarotene Induces Apoptosis in Human Basal Cell Carcinoma via Activation of Caspase-8/t-Bid and the Reactive Oxygen Species-Dependent Mitochondrial Pathway
Tazarotene Induces Apoptosis in Human Basal Cell Carcinoma via Activation of Caspase-8/t-Bid and the Reactive Oxygen Species-Dependent Mitochondrial Pathway. Chieh-Shan Wu, et al. DNA Cell Biol. 2014 Oct 1;33(10):652-666. PMC4179923, F6

A hypothetical model of the signaling pathways involved in tazarotene-mediated apoptosis in BCC cells.

Candidate Homo sapiens genes, from OCR of the figure and alias matching: FAS, FADD, BID, XIAP
